Reaction: 4-Isopropenyl-2-oxy-cyclohexanecarboxyl-CoA + H2O <=> 3-Isopropenylpimelyl-CoA
KEGG reaction R06371

Equation
4-Isopropenyl-2-oxy-cyclohexanecarboxyl-CoA + H2O <=> 3-Isopropenylpimelyl-CoA

Compounds
  H2O (C00001, H2O)
  4-Isopropenyl-2-oxy-cyclohexanecarboxyl-CoA (C11935, C31H48N7O18P3S)
  3-Isopropenylpimelyl-CoA (C11936, C31H50N7O19P3S)

Substrate-product pairs
  4-Isopropenyl-2-oxy-cyclohexanecarboxyl-CoA / 3-Isopropenylpimelyl-CoA (RC01429)

Pathways
  Limonene degradation (map00903)
  Degradation of aromatic compounds (map01220)

Enzymes
  (EC 3.7.1.-)

Comment
  4-isopropenyl-2-ketocyclohexane-1-carboxyl-CoA hydrolase
